Text mining of the figure suggests these Homo sapiens genes: SIRT6, SKP2, SUV39H1

Caption: Dual Regulation of NF-κB signaling by SIRT6. SIRT6 regulates NF-κB pathway hyperactivation in two ways: First, SIRT6 deacetylates H3K9 in promoters of NF-κB target genes and, subsequently, induces specific gene silencing; Second, SIRT6 promotes suppressor of variegation 3–9 homolog 1 (SUV39H1) cysteine monoubiquitination by recruiting and regulating the E3-ubiquitin ligase S-phase associate protein kinase 2 (SKP2) inducing the dissociation of SUV39H1 from the promoter of Nfkb1a, the gene encoding the NF-κB negative regulator, IκBα. This in turn inhibits NF-κB nuclear localization and promotes a general downregulation of the pathway. Ac: acetyl. Ub: ubiquitin.
Paper: Complex role of SIRT6 in NF-κB pathway regulation. Irene Santos-Barriopedro, et al. Mol Cell Oncol. 2018;5(4):e1445942. PMC6149701, Figure 1
Pathway figure: Dual Regulation of NFKB signaling by SIRT6
